# Gly (made or released through uptake)
Organism: Homo sapiens

Receptors in cell-cell communication lists:
- SLC6A5 (Sodium- and chloride-dependent glycine transporter 2): listed by NeuronChatDB; Neurotransmitter
- SLC6A9 (Sodium- and chloride-dependent glycine transporter 1): listed by NeuronChatDB; Neurotransmitter